AGC
Organism: Homo sapiens
Source: kinase.com, group

Members (61):
AKT1, AKT2, AKT3, CDC42BPA, CDC42BPB, CDC42BPG, CIT, DMPK, GRK1, GRK2, GRK3, GRK4, GRK5, GRK6, GRK7, LATS1, LATS2, MAST1, MAST2, MAST3, MASTL, PDPK1, PKN1, PKN2, PKN3, PRKACA, PRKACB, PRKACG, PRKCA, PRKCB, PRKCD, PRKCE, PRKCG, PRKCH, PRKCI, PRKCQ, PRKCZ, PRKG1, PRKG2, PRKX, PRKY, ROCK1, ROCK2, RPS6KA1, RPS6KA2, RPS6KA3, RPS6KA4, RPS6KA5, RPS6KA6, RPS6KB1
RPS6KB2, RPS6KC1, RPS6KL1, SGK1, SGK2, SGK3, STK32A, STK32B, STK32C, STK38, STK38L